MNXR142688: SA biomass 2 without ions

Reaction: 20 ADP + 20 phosphate = BIOMASS + 4.01 GMP + 2.2 CMP + 2.39 UMP + 6.6 L-alanine + 1.22 N-acetyl-alpha-D-glucosamine 1-phosphate + 0.38 N-acetyl-D-glucosamine + 5.21 L-leucine + 1.78 UDP-N-acetyl-alpha-D-muramate + 1.45 L-histidine + 4.48 L-asparagine + 2.12 L-proline + 5.3 Glucosyl Phosphoglycerol (SA) + 0.23 D-Glucosamine 1-phosphate + 0.38 D-glucose + 5.45 L-lysine + 4.48 L-aspartate + 2.54 L-threonine + 4.12 L-valine + 0.73 dTMP + 0.53 dCMP + 3.51 glycine + 8.72 L-glutamine + 20 ATP + 0.76 dAMP + 0.6 Diglucosyl Diglyceride (SA) + 2.86 Minor teichoic acid (acetylgalactosamine glucose phosphate, n=30) + 0.01 Phosphatidylananine SA + 0.01 Phosphatidylglycine SA + 0.01 Phosphatidylleucine SA + 0.15 Phosphatidyllysine SA + 1.27 (2S,6S)-2,6-diaminopimelate + 3.11 AMP + 4.06 L-isoleucine + 0.6 dGMP + 2.6 L-serine + 0.79 L-cysteine + 1.94 L-methionine + 3.88 L-arginine + 9.68 L-glutamate + 1.27 L-tryptophan + 3.33 L-phenylalanine + 2.3 L-tyrosine + 2.31 Phosphatidylglycerol (Ecoli) + 0.42 1,2-Diacylglycerol (E.coli) + 2.51 Cardiolipin (Ecoli) + 0.89 Phosphatidylethanolamine (ecoli) + 0.01 SA Free Fatty Acids + 20 H2O
Not balanced or not checked.
Compounds:
- ADP (MNXM40333; chebi:456216), C10H12N5O10P2, charge -3, SMILES NC1=NC=NC2=C1N=CN2[C@@H]1O[C@H](COP(=O)([O-])OP(=O)([O-])[O-])[C@@H](O)[C@H]1O
- phosphate (MNXM9; chebi:43474), HO4P, charge -2, SMILES [H]OP(=O)([O-])[O-]
- BIOMASS (BIOMASS; mnx:BIOMASS)
- GMP (MNXM1101285; chebi:58115), C10H12N5O8P, charge -2, SMILES NC1=NC2=C(N=CN2[C@@H]2O[C@H](COP(=O)([O-])[O-])[C@@H](O)[C@H]2O)C(=O)N1
- CMP (MNXM1103302; chebi:60377), C9H12N3O8P, charge -2, SMILES NC1=NC(=O)N([C@@H]2O[C@H](COP(=O)([O-])[O-])[C@@H](O)[C@H]2O)C=C1
- UMP (MNXM1104823; chebi:57865), C9H11N2O9P, charge -2, SMILES O=C1C=CN([C@@H]2O[C@H](COP(=O)([O-])[O-])[C@@H](O)[C@H]2O)C(=O)N1
- L-alanine (MNXM1105732; chebi:57972), C3H7NO2, charge 0, SMILES C[C@H]([NH3+])C(=O)[O-]
- N-acetyl-alpha-D-glucosamine 1-phosphate (MNXM1105798; chebi:57776), C8H14NO9P, charge -2, SMILES CC(=O)N[C@H]1[C@@H](OP(=O)([O-])[O-])O[C@H](CO)[C@@H](O)[C@@H]1O
- N-acetyl-D-glucosamine (MNXM1105935; chebi:506227), C8H15NO6, charge 0, SMILES CC(=O)N[C@H]1C(O)O[C@H](CO)[C@@H](O)[C@@H]1O
- L-leucine (MNXM1106761; chebi:57427), C6H13NO2, charge 0, SMILES CC(C)C[C@H]([NH3+])C(=O)[O-]
- UDP-N-acetyl-alpha-D-muramate (MNXM1107410; chebi:70757), C20H28N3O19P2, charge -3, SMILES CC(=O)N[C@H]1[C@@H](OP(=O)([O-])OP(=O)([O-])OC[C@H]2O[C@@H](N3C=CC(=O)NC3=O)[C@H](O)[C@@H]2O)O[C@H](CO)[C@@H](O)[C@@H]1O[C@H](C)C(=O)[O-]
- L-histidine (MNXM1107769; chebi:57595), C6H9N3O2, charge 0, SMILES [NH3+][C@@H](CC1=CNC=N1)C(=O)[O-]
- L-asparagine (MNXM1107821; chebi:58048), C4H8N2O3, charge 0, SMILES NC(=O)C[C@H]([NH3+])C(=O)[O-]
- L-proline (MNXM114; chebi:60039), C5H9NO2, charge 0, SMILES O=C([O-])[C@@H]1CCC[NH2+]1
- Glucosyl Phosphoglycerol (SA) (MNXM11696; biggM:glcp_SA)
- D-Glucosamine 1-phosphate (MNXM1364051; biggM:gam1p), C6H14NO8P, charge 0, SMILES [NH3+]C1C(OP(=O)([O-])O)OC(CO)C(O)C1O
- D-glucose (MNXM1364061; chebi:4167), C6H12O6, charge 0, SMILES OC[C@H]1OC(O)[C@H](O)[C@@H](O)[C@@H]1O
- L-lysine (MNXM1364268; chebi:32551), C6H15N2O2, charge 1, SMILES [NH3+]CCCC[C@H]([NH3+])C(=O)[O-]
- L-aspartate (MNXM1364497; chebi:29991), C4H6NO4, charge -1, SMILES [NH3+][C@@H](CC(=O)[O-])C(=O)[O-]
- L-threonine (MNXM142; chebi:57926), C4H9NO3, charge 0, SMILES C[C@@H](O)[C@H]([NH3+])C(=O)[O-]
- L-valine (MNXM199; chebi:57762), C5H11NO2, charge 0, SMILES CC(C)[C@H]([NH3+])C(=O)[O-]
- dTMP (MNXM257; chebi:63528), C10H13N2O8P, charge -2, SMILES CC1=CN([C@H]2C[C@H](O)[C@@H](COP(=O)([O-])[O-])O2)C(=O)NC1=O
- dCMP (MNXM266; chebi:57566), C9H12N3O7P, charge -2, SMILES NC1=NC(=O)N([C@H]2C[C@H](O)[C@@H](COP(=O)([O-])[O-])O2)C=C1
- glycine (MNXM29; chebi:57305), C2H5NO2, charge 0, SMILES [NH3+]CC(=O)[O-]
- L-glutamine (MNXM37; chebi:58359), C5H10N2O3, charge 0, SMILES NC(=O)CC[C@H]([NH3+])C(=O)[O-]
- ATP (MNXM3; chebi:30616), C10H12N5O13P3, charge -4, SMILES NC1=NC=NC2=C1N=CN2[C@@H]1O[C@H](COP(=O)([O-])OP(=O)([O-])OP(=O)([O-])[O-])[C@@H](O)[C@H]1O
- dAMP (MNXM432; chebi:58245), C10H12N5O6P, charge -2, SMILES NC1=NC=NC2=C1N=CN2[C@H]1C[C@H](O)[C@@H](COP(=O)([O-])[O-])O1
- Diglucosyl Diglyceride (SA) (MNXM50698; biggM:DGDG_SA)
- Minor teichoic acid (acetylgalactosamine glucose phosphate, n=30) (MNXM5305; biggM:tcam)
- Phosphatidylananine SA (MNXM6379; biggM:pala_SA)
- Phosphatidylglycine SA (MNXM6380; biggM:pgly_SA)
- Phosphatidylleucine SA (MNXM6381; biggM:pleu_SA)
- Phosphatidyllysine SA (MNXM6382; biggM:plys_SA)
- (2S,6S)-2,6-diaminopimelate (MNXM644; chebi:57609), C7H14N2O4, charge 0, SMILES [NH3+][C@@H](CCC[C@H]([NH3+])C(=O)[O-])C(=O)[O-]
- AMP (MNXM728294; chebi:456215), C10H12N5O7P, charge -2, SMILES NC1=NC=NC2=C1N=CN2[C@@H]1O[C@H](COP(=O)([O-])[O-])[C@@H](O)[C@H]1O
- L-isoleucine (MNXM728337; chebi:58045), C6H13NO2, charge 0, SMILES CC[C@H](C)[C@H]([NH3+])C(=O)[O-]
- dGMP (MNXM736654; chebi:57673), C10H12N5O7P, charge -2, SMILES NC1=NC2=C(N=CN2[C@H]2C[C@H](O)[C@@H](COP(=O)([O-])[O-])O2)C(=O)N1
- L-serine (MNXM737787; chebi:33384), C3H7NO3, charge 0, SMILES [NH3+][C@@H](CO)C(=O)[O-]
- L-cysteine (MNXM738068; chebi:35235), C3H7NO2S, charge 0, SMILES [NH3+][C@@H](CS)C(=O)[O-]
- L-methionine (MNXM738804; chebi:57844), C5H11NO2S, charge 0, SMILES CSCC[C@H]([NH3+])C(=O)[O-]
- L-arginine (MNXM739527; chebi:32682), C6H15N4O2, charge 1, SMILES NC(=[NH2+])NCCC[C@H]([NH3+])C(=O)[O-]
- L-glutamate (MNXM741173; chebi:29985), C5H8NO4, charge -1, SMILES [NH3+][C@@H](CCC(=O)[O-])C(=O)[O-]
- L-tryptophan (MNXM741553; chebi:57912), C11H12N2O2, charge 0, SMILES [NH3+][C@@H](CC1=CNC2=C1C=CC=C2)C(=O)[O-]
- L-phenylalanine (MNXM741664; chebi:58095), C9H11NO2, charge 0, SMILES [NH3+][C@@H](CC1=CC=CC=C1)C(=O)[O-]
- L-tyrosine (MNXM76; chebi:58315), C9H11NO3, charge 0, SMILES [NH3+][C@@H](CC1=CC=C(O)C=C1)C(=O)[O-]
- Phosphatidylglycerol (Ecoli) (MNXM90562; biggM:pg_EC)
- 1,2-Diacylglycerol (E.coli) (MNXM90584; biggM:12dgr_EC)
- Cardiolipin (Ecoli) (MNXM91138; biggM:clpn_EC)
- Phosphatidylethanolamine (ecoli) (MNXM91271; biggM:pe_EC)
- SA Free Fatty Acids (MNXM92650; biggM:SA_FREE_FA)
- H2O (WATER; mnx:WATER), H2O, charge 0, SMILES [H]O[H]

The same reaction in each source database:
- BiGG BIOMASS_SA_2a (SA biomass 2 without ions): 20 ADP C10H12N5O10P2 + 20 H+ + 20 Phosphate = BIOMASS + 1.27 LL-2,6-Diaminoheptanedioate + 0.38 N-Acetyl-D-glucosamine + 1.22 N-Acetyl-D-glucosamine 1-phosphate + 6.6 L-Alanine + 3.11 AMP C10H12N5O7P + 3.88 L-Arginine + 4.48 L-Asparagine + 4.48 L-Aspartate + 20 ATP C10H12N5O13P3 + 2.2 CMP C9H12N3O8P + 0.79 L-Cysteine + 0.76 DAMP C10H12N5O6P + 0.53 DCMP C9H12N3O7P + 0.6 DGMP C10H12N5O7P + 0.73 DTMP C10H13N2O8P + 0.23 D-Glucosamine 1-phosphate + 0.38 D-Glucose + 8.72 L-Glutamine + 9.68 L-Glutamate + 3.51 Glycine + 4.01 GMP C10H12N5O8P + 20 H2O H2O + 1.45 L-Histidine + 4.06 L-Isoleucine + 5.21 L-Leucine + 5.45 L-Lysine + 1.94 L-Methionine + 3.33 L-Phenylalanine + 2.12 L-Proline + 2.6 L-Serine + 2.54 L-Threonine + 1.27 L-Tryptophan + 2.3 L-Tyrosine + 1.78 UDP-N-acetylmuramate + 2.39 UMP C9H11N2O9P + 4.12 L-Valine + 0.42 1,2-Diacylglycerol  (E.coli) + 0.6 Diglucosyl Diglyceride (SA) + 0.01 SA Free Fatty Acids + 2.51 Cardiolipin (Ecoli) + 5.3 Glucosyl Phosphoglycerol (SA) + 0.01 Phosphatidylananine SA + 0.89 Phosphatidylethanolamine (ecoli) + 2.31 Phosphatidylglycerol (Ecoli) + 0.01 Phosphatidylglycine SA + 0.01 Phosphatidylleucine SA + 0.15 Phosphatidyllysine SA + 2.86 Minor teichoic acid (acetylgalactosamine glucose phosphate, n=30)
